Spliceosomal E Complex (Spliceosomal E Complex [nucleoplasm])
Signalling relations curated in SPIKE. Organism: Homo sapiens.
Generated from Reactome Spliceosomal_E_Complex__nucleoplasm_1

Complex with members: CD2BP2, RBMX, capped, methylated pre-mRNP:CBC complex, HNRNPD, SUGP1, HNRNPF, HNRNPU, SRRM1, FUS, RNPS1, ALYREF, SRSF7, HNRNPH1, HNRNPA1, HNRNPK, HNRNPA3, HNRNPM, SRSF2, CCAR1, HNRNPUL1, SRSF3, U2AF2, HNRNPA2B1, HNRNPA0, HNRNPC, SRSF6, SRSF1, DHX9, U1 snRNP, RBM5, SRSF5, HNRNPH2, HNRNPR, U2AF1, SRSF9, SMC1A, YBX1, NFX1, HNRNPL